A lipid-related gene of Homo sapiens (LIPID MAPS Proteome Database).

Summary: The protein encoded by this gene has a long and a short form, generated by use of alternative translational start codons. The long form is expressed in steroidogenic tissues such as testis, where it converts cholesteryl esters to free cholesterol for steroid hormone production. The short form is expressed in adipose tissue, among others, where it hydrolyzes stored triglycerides to free fatty acids. [provided by RefSeq, Jul 2008]
KEGG pathways: AMPK signaling pathway; cAMP signaling pathway
GO function: lipase activity (IEA)
GO process: cholesterol metabolic process (IEA); lipid catabolic process (IEA)
Domains: Alpha/Beta hydrolase fold; Alpha/beta hydrolase fold-3; Hormone-sensitive lipase, N-terminal; Lipase, GDXG, active site

Together, these records describe LIPE, lipase, hormone-sensitive (Homo sapiens).